# anhydrochlortetracycline,NADPH:oxygen oxidoreductase (6-hydroxylating)
KEGG reaction R09193

Equation:
Anhydrochlortetracycline + Oxygen + NADPH + H+ <=> 5a,11a-Dehydrochlortetracycline + NADP+ + H2O

Substrate-product pairs:
- NADPH / NADP+ (RC00001)
- Anhydrochlortetracycline / 5a,11a-Dehydrochlortetracycline (RC01062)

Enzymes:
- anhydrotetracycline 6-monooxygenase (EC 1.14.13.38)

Orthologs:
- anhydrotetracycline 6-monooxygenase / 5a,11a-dehydrotetracycline 5-monooxygenase (oxyS, cts8, K14256)
